Organism: Homo sapiens
Source: UniProt tissue, tissue

Members (3):
1. MOGAT3, MUC20, PNPLA1

Category: Digestive system